Organism: Burkholderia multivorans (strain ATCC 17616 / 249)

Sub-pathway: 7,8-dihydroneopterin triphosphate from GTP
Step 1 of 1: GTP cyclohydrolase FolE2, gene folE2 (Bmul_4819), UniProt A9ANA1, EC 3.5.4.16
  GTP + H2O = 7,8-dihydroneopterin 3'-triphosphate + formate + H(+) [RHEA:17473]
  Function: Converts GTP to 7,8-dihydroneopterin triphosphate.
  Evidence for the pathway: by sequence model

Pathway: 7,8-dihydroneopterin triphosphate biosynthesis (cofactor biosynthesis) in Burkholderia multivorans (strain ATCC 17616 / 249).
